Feist2007_EcMetabol_flux1 (BioModels MODEL3023609334): Glycerophospholipid Metabolism (part 2 of 2)
Organism: Escherichia coli
225 reactions and 20 genes.

- 2 Acyl sn glycero 3 phosphoglycerol n C180 + ATP + octadecanoate n C180 → AMP + Phosphatidylglycerol dioctadecanoyl n C180 + Diphosphate in the cytosol. 2 acyl glycerophospho glycerol acyltransferase n C180 (EC 2.3.1.40), encoded by aas [b2836].
- 2 octadec 11 enoyl sn glycerol 3 phosphate + H2O → Glycerol 3 phosphate + 2 H + octadecenoate n C181 in the cytosol. Lysophospholipase L2 2 acylglycerophosphotidate n C181 (EC 3.1.1.5), encoded by pldB [b3825].
- 2 Acyl sn glycero 3 phosphoethanolamine n C181 + ATP + octadecenoate n C181 → AMP + phosphatidylethanolamine dioctadec 11 enoyl n C181 + Diphosphate in the cytosol. 2 acyl glycerophospho ethanolamine acyltransferase n C181 (EC 2.3.1.40), encoded by aas [b2836].
- 2 Acyl sn glycero 3 phosphoglycerol n C181 + ATP + octadecenoate n C181 → AMP + Phosphatidylglycerol dioctadec 11 enoyl n C181 + Diphosphate in the cytosol. 2 acyl glycerophospho glycerol acyltransferase n C181 (EC 2.3.1.40), encoded by aas [b2836].
- 2 Acyl sn glycero 3 phosphoethanolamine n C120 + H2O → Dodecanoate n C120 + sn Glycero 3 phosphoethanolamine + H in the cytosol. Lysophospholipase L2 2 acylglycerophosphoethanolamine n C120 (EC 3.1.1.5), encoded by pldB [b3825].
- 2 Acyl sn glycero 3 phosphoethanolamine n C140 + H2O → sn Glycero 3 phosphoethanolamine + H + tetradecanoate n C140 in the cytosol. Lysophospholipase L2 2 acylglycerophosphoethanolamine n C140 (EC 3.1.1.5), encoded by pldB [b3825].
- 2 Acyl sn glycero 3 phosphoethanolamine n C141 + H2O → sn Glycero 3 phosphoethanolamine + H + tetradecenoate n C141 in the cytosol. Lysophospholipase L2 2 acylglycerophosphoethanolamine n C141 (EC 3.1.1.5), encoded by pldB [b3825].
- 2 Acyl sn glycero 3 phosphoethanolamine n C160 + H2O → sn Glycero 3 phosphoethanolamine + H + Hexadecanoate n C160 in the cytosol. Lysophospholipase L2 2 acylglycerophosphoethanolamine n C160 (EC 3.1.1.5), encoded by pldB [b3825].
- 2 Acyl sn glycero 3 phosphoethanolamine n C161 + H2O → sn Glycero 3 phosphoethanolamine + H + Hexadecenoate n C161 in the cytosol. Lysophospholipase L2 2 acylglycerophosphoethanolamine n C161 (EC 3.1.1.5), encoded by pldB [b3825].
- 2 Acyl sn glycero 3 phosphoethanolamine n C180 + H2O → sn Glycero 3 phosphoethanolamine + H + octadecanoate n C180 in the cytosol. Lysophospholipase L2 2 acylglycerophosphoethanolamine n C180 (EC 3.1.1.5), encoded by pldB [b3825].
- 2 Acyl sn glycero 3 phosphoethanolamine n C181 + H2O → sn Glycero 3 phosphoethanolamine + H + octadecenoate n C181 in the cytosol. Lysophospholipase L2 2 acylglycerophosphoethanolamine n C181 (EC 3.1.1.5), encoded by pldB [b3825].
- 2 Acyl sn glycero 3 phosphoglycerol n C120 + H2O → Dodecanoate n C120 + Glycerophosphoglycerol + H in the cytosol. Lysophospholipase L2 2 acylglycerophosphoglycerol n C120 (EC 3.1.1.5), encoded by pldB [b3825].
- 2 Acyl sn glycero 3 phosphoglycerol n C140 + H2O → Glycerophosphoglycerol + H + tetradecanoate n C140 in the cytosol. Lysophospholipase L2 2 acylglycerophosphoglycerol n C140 (EC 3.1.1.5), encoded by pldB [b3825].
- 2 Acyl sn glycero 3 phosphoglycerol n C141 + H2O → Glycerophosphoglycerol + H + tetradecenoate n C141 in the cytosol. Lysophospholipase L2 2 acylglycerophosphoglycerol n C141 (EC 3.1.1.5), encoded by pldB [b3825].
- 2 Acyl sn glycero 3 phosphoglycerol n C160 + H2O → Glycerophosphoglycerol + H + Hexadecanoate n C160 in the cytosol. Lysophospholipase L2 2 acylglycerophosphoglycerol n C160 (EC 3.1.1.5), encoded by pldB [b3825].
- 2 Acyl sn glycero 3 phosphoglycerol n C161 + H2O → Glycerophosphoglycerol + H + Hexadecenoate n C161 in the cytosol. Lysophospholipase L2 2 acylglycerophosphoglycerol n C161 (EC 3.1.1.5), encoded by pldB [b3825].
- 2 Acyl sn glycero 3 phosphoglycerol n C180 + H2O → Glycerophosphoglycerol + H + octadecanoate n C180 in the cytosol. Lysophospholipase L2 2 acylglycerophosphoglycerol n C180 (EC 3.1.1.5), encoded by pldB [b3825].
- 2 Acyl sn glycero 3 phosphoglycerol n C181 + H2O → Glycerophosphoglycerol + H + octadecenoate n C181 in the cytosol. Lysophospholipase L2 2 acylglycerophosphoglycerol n C181 (EC 3.1.1.5), encoded by pldB [b3825].
- H2O + Phosphatidylglycerophosphate didodecanoyl n C120 → Phosphatidylglycerol didodecanoyl n C120 + Phosphate in the periplasm. phosphatidylglycerol phosphate phosphatase periplasm n C140 (EC 3.1.3.27), encoded by pgpB [b1278] or pgpA [b0418].
- 2 Phosphatidylglycerol didodecanoyl n C120 ⇌ cardiolipin tetradodecanoyl n C120 + Glycerol in the periplasm. cardiolipin synthase periplasmic n C120, encoded by clsA [b1249] or clsB [b0789].
- cardiolipin tetradodecanoyl n C120 + H2O → H + 1 2 didodecanoyl sn glycerol 3 phosphate + Phosphatidylglycerol didodecanoyl n C120 in the periplasm. cardiolipin hydrolase periplasm n C120, no gene assigned.
- H2O + 1 2 didodecanoyl sn glycerol 3 phosphate → 1 2 Diacyl sn glycerol didodecanoyl n C120 + Phosphate in the periplasm. Phosphatidate phosphatase periplasmic n C120 (EC 3.1.3.4), encoded by pgpB [b1278].
- H2O + 1 2 didodecanoyl sn glycerol 3 phosphate → 2 dodecanoyl sn glycerol 3 phosphate + Dodecanoate n C120 in the periplasm. Phospholipase A1 phosphatidate n C120 periplasm (EC 3.1.1.32), encoded by pldA [b3821].
- H2O + 1 2 didodecanoyl sn glycerol 3 phosphate → 1 dodecanoyl sn glycerol 3 phosphate + Dodecanoate n C120 + H in the periplasm. Phospholipase A2 phosphatidate n C120 periplasm (EC 3.1.1.4), encoded by pldA [b3821].
- 1 dodecanoyl sn glycerol 3 phosphate + H2O → Dodecanoate n C120 + Glycerol 3 phosphate + H in the periplasm. Lysophospholipase L1 2 acylglycerophosphotidate n C120 periplasm (EC 3.1.1.5), encoded by tesA [b0494].
- H2O + Phosphatidylglycerol didodecanoyl n C120 → 2 Acyl sn glycero 3 phosphoglycerol n C120 + Dodecanoate n C120 + H in the periplasm. Phospholipase A1 phosphatidylglycerol n C120 periplasm (EC 3.1.1.32), encoded by pldA [b3821].
- H2O + Phosphatidylglycerol didodecanoyl n C120 → 1 Acyl sn glycero 3 phosphoglycerol n C120 + Dodecanoate n C120 + H in the periplasm. Phospholipase A2 phosphatidylglycerol n C120 periplasm (EC 3.1.1.4), encoded by pldA [b3821].
- 1 Acyl sn glycero 3 phosphoglycerol n C120 + H2O → Dodecanoate n C120 + Glycerophosphoglycerol + H in the periplasm. Lysophospholipase L1 2 acylglycerophosphoglycerol n C120 periplasm (EC 3.1.1.5), encoded by tesA [b0494].
- Glycerophosphoglycerol + H2O → Glycerol + Glycerol 3 phosphate + H in the periplasm. Glycerophosphodiester phosphodiesterase Glycerophosphoglycerol (EC 3.1.4.46), encoded by glpQ [b2239].
- 2 Phosphatidylglycerol ditetradecanoyl n C140 ⇌ cardiolipin tetratetradecanoyl n C140 + Glycerol in the periplasm. cardiolipin synthase periplasmic n C140, encoded by clsA [b1249] or clsB [b0789].
- cardiolipin tetratetradecanoyl n C140 + H2O → H + 1 2 ditetradecanoyl sn glycerol 3 phosphate + Phosphatidylglycerol ditetradecanoyl n C140 in the periplasm. cardiolipin hydrolase periplasm n C140, no gene assigned.
- H2O + 1 2 ditetradecanoyl sn glycerol 3 phosphate → 1 2 Diacyl sn glycerol ditetradecanoyl n C140 + Phosphate in the periplasm. Phosphatidate phosphatase periplasmic n C140 (EC 3.1.3.4), encoded by pgpB [b1278].
- H2O + 1 2 ditetradecanoyl sn glycerol 3 phosphate → 2 tetradecanoyl sn glycerol 3 phosphate + tetradecanoate n C140 in the periplasm. Phospholipase A1 phosphatidate n C140 periplasm (EC 3.1.1.32), encoded by pldA [b3821].
- H2O + 1 2 ditetradecanoyl sn glycerol 3 phosphate → 1 tetradecanoyl sn glycerol 3 phosphate + H + tetradecanoate n C140 in the periplasm. Phospholipase A2 phosphatidate n C140 periplasm (EC 3.1.1.4), encoded by pldA [b3821].
- 1 tetradecanoyl sn glycerol 3 phosphate + H2O → Glycerol 3 phosphate + H + tetradecanoate n C140 in the periplasm. Lysophospholipase L1 2 acylglycerophosphotidate n C140 periplasm (EC 3.1.1.5), encoded by tesA [b0494].
- H2O + Phosphatidylglycerol ditetradecanoyl n C140 → 2 Acyl sn glycero 3 phosphoglycerol n C140 + H + tetradecanoate n C140 in the periplasm. Phospholipase A1 phosphatidylglycerol n C140 periplasm (EC 3.1.1.32), encoded by pldA [b3821].
- H2O + Phosphatidylglycerol ditetradecanoyl n C140 → 1 Acyl sn glycero 3 phosphoglycerol n C140 + H + tetradecanoate n C140 in the periplasm. Phospholipase A2 phosphatidylglycerol n C140 periplasm (EC 3.1.1.4), encoded by pldA [b3821].
- 1 Acyl sn glycero 3 phosphoglycerol n C140 + H2O → Glycerophosphoglycerol + H + tetradecanoate n C140 in the periplasm. Lysophospholipase L1 2 acylglycerophosphoglycerol n C140 periplasm (EC 3.1.1.5), encoded by tesA [b0494].
- 2 Phosphatidylglycerol ditetradec 7 enoyl n C141 ⇌ cardiolipin tetratetradec 7 enoyl n C141 + Glycerol in the periplasm. cardiolipin synthase periplasmic n C141, encoded by clsA [b1249] or clsB [b0789].
- cardiolipin tetratetradec 7 enoyl n C141 + H2O → H + 1 2 ditetradec 7 enoyl sn glycerol 3 phosphate + Phosphatidylglycerol ditetradec 7 enoyl n C141 in the periplasm. cardiolipin hydrolase periplasm n C141, no gene assigned.
- H2O + 1 2 ditetradec 7 enoyl sn glycerol 3 phosphate → 1 2 Diacyl sn glycerol ditetradec 7 enoyl n C141 + Phosphate in the periplasm. Phosphatidate phosphatase periplasmic n C141 (EC 3.1.3.4), encoded by pgpB [b1278].
- H2O + 1 2 ditetradec 7 enoyl sn glycerol 3 phosphate → 2 tetradec 7 enoyl sn glycerol 3 phosphate + tetradecenoate n C141 in the periplasm. Phospholipase A1 phosphatidate n C141 periplasm (EC 3.1.1.32), encoded by pldA [b3821].
- H2O + 1 2 ditetradec 7 enoyl sn glycerol 3 phosphate → 1 tetradec 7 enoyl sn glycerol 3 phosphate + H + tetradecenoate n C141 in the periplasm. Phospholipase A2 phosphatidate n C141 periplasm (EC 3.1.1.4), encoded by pldA [b3821].
- 1 tetradec 7 enoyl sn glycerol 3 phosphate + H2O → Glycerol 3 phosphate + H + tetradecenoate n C141 in the periplasm. Lysophospholipase L1 2 acylglycerophosphotidate n C141 periplasm (EC 3.1.1.5), encoded by tesA [b0494].
- H2O + Phosphatidylglycerol ditetradec 7 enoyl n C141 → 2 Acyl sn glycero 3 phosphoglycerol n C141 + H + tetradecenoate n C141 in the periplasm. Phospholipase A1 phosphatidylglycerol n C141 periplasm (EC 3.1.1.32), encoded by pldA [b3821].
- H2O + Phosphatidylglycerol ditetradec 7 enoyl n C141 → 1 Acyl sn glycero 3 phosphoglycerol n C141 + H + tetradecenoate n C141 in the periplasm. Phospholipase A2 phosphatidylglycerol n C141 periplasm (EC 3.1.1.4), encoded by pldA [b3821].
- 1 Acyl sn glycero 3 phosphoglycerol n C141 + H2O → Glycerophosphoglycerol + H + tetradecenoate n C141 in the periplasm. Lysophospholipase L1 2 acylglycerophosphoglycerol n C141 periplasm (EC 3.1.1.5), encoded by tesA [b0494].
- 2 Phosphatidylglycerol dihexadecanoyl n C160 ⇌ cardiolipin tetrahexadecanoyl n C160 + Glycerol in the periplasm. cardiolipin synthase periplasmic n C160, encoded by clsA [b1249] or clsB [b0789].
- cardiolipin tetrahexadecanoyl n C160 + H2O → H + 1 2 dihexadecanoyl sn glycerol 3 phosphate + Phosphatidylglycerol dihexadecanoyl n C160 in the periplasm. cardiolipin hydrolase periplasm n C160, no gene assigned.
- H2O + 1 2 dihexadecanoyl sn glycerol 3 phosphate → 1 2 Diacyl sn glycerol dihexadecanoyl n C160 + Phosphate in the periplasm. Phosphatidate phosphatase periplasmic n C160 (EC 3.1.3.4), encoded by pgpB [b1278].
- H2O + 1 2 dihexadecanoyl sn glycerol 3 phosphate → 2 hexadecanoyl sn glycerol 3 phosphate + Hexadecanoate n C160 in the periplasm. Phospholipase A1 phosphatidate n C160 periplasm (EC 3.1.1.32), encoded by pldA [b3821].
- H2O + 1 2 dihexadecanoyl sn glycerol 3 phosphate → 1 hexadecanoyl sn glycerol 3 phosphate + H + Hexadecanoate n C160 in the periplasm. Phospholipase A2 phosphatidate n C160 periplasm (EC 3.1.1.4), encoded by pldA [b3821].
- 1 hexadecanoyl sn glycerol 3 phosphate + H2O → Glycerol 3 phosphate + H + Hexadecanoate n C160 in the periplasm. Lysophospholipase L1 2 acylglycerophosphotidate n C160 periplasm (EC 3.1.1.5), encoded by tesA [b0494].
- H2O + Phosphatidylglycerol dihexadecanoyl n C160 → 2 Acyl sn glycero 3 phosphoglycerol n C160 + H + Hexadecanoate n C160 in the periplasm. Phospholipase A1 phosphatidylglycerol n C160 periplasm (EC 3.1.1.32), encoded by pldA [b3821].
- H2O + Phosphatidylglycerol dihexadecanoyl n C160 → 1 Acyl sn glycero 3 phosphoglycerol n C160 + H + Hexadecanoate n C160 in the periplasm. Phospholipase A2 phosphatidylglycerol n C160 periplasm (EC 3.1.1.4), encoded by pldA [b3821].
- 1 Acyl sn glycero 3 phosphoglycerol n C160 + H2O → Glycerophosphoglycerol + H + Hexadecanoate n C160 in the periplasm. Lysophospholipase L1 2 acylglycerophosphoglycerol n C160 periplasm (EC 3.1.1.5), encoded by tesA [b0494].
- 2 Phosphatidylglycerol dihexadec 9 enoyl n C161 ⇌ cardiolipin tetrahexadec 9 enoyl n C161 + Glycerol in the periplasm. cardiolipin synthase periplasmic n C161, encoded by clsA [b1249] or clsB [b0789].
- cardiolipin tetrahexadec 9 enoyl n C161 + H2O → H + 1 2 dihexadec 9 enoyl sn glycerol 3 phosphate + Phosphatidylglycerol dihexadec 9 enoyl n C161 in the periplasm. cardiolipin hydrolase periplasm n C161, no gene assigned.
- H2O + 1 2 dihexadec 9 enoyl sn glycerol 3 phosphate → 1 2 Diacyl sn glycerol dihexadec 9 enoyl n C161 + Phosphate in the periplasm. Phosphatidate phosphatase periplasmic n C161 (EC 3.1.3.4), encoded by pgpB [b1278].
- H2O + 1 2 dihexadec 9 enoyl sn glycerol 3 phosphate → 2 hexadec 9 enoyl sn glycerol 3 phosphate + Hexadecenoate n C161 in the periplasm. Phospholipase A1 phosphatidate n C161 periplasm (EC 3.1.1.32), encoded by pldA [b3821].
- H2O + 1 2 dihexadec 9 enoyl sn glycerol 3 phosphate → 1 hexadec 9 enoyl sn glycerol 3 phosphate + H + Hexadecenoate n C161 in the periplasm. Phospholipase A2 phosphatidate n C161 periplasm (EC 3.1.1.4), encoded by pldA [b3821].
- 1 hexadec 9 enoyl sn glycerol 3 phosphate + H2O → Glycerol 3 phosphate + H + Hexadecenoate n C161 in the periplasm. Lysophospholipase L1 2 acylglycerophosphotidate n C161 periplasm (EC 3.1.1.5), encoded by tesA [b0494].
- H2O + Phosphatidylglycerol dihexadec 9 enoyl n C161 → 2 Acyl sn glycero 3 phosphoglycerol n C161 + H + Hexadecenoate n C161 in the periplasm. Phospholipase A1 phosphatidylglycerol n C161 periplasm (EC 3.1.1.32), encoded by pldA [b3821].
- H2O + Phosphatidylglycerol dihexadec 9 enoyl n C161 → 1 Acyl sn glycero 3 phosphoglycerol n C161 + H + Hexadecenoate n C161 in the periplasm. Phospholipase A2 phosphatidylglycerol n C161 periplasm (EC 3.1.1.4), encoded by pldA [b3821].
- 1 Acyl sn glycero 3 phosphoglycerol n C161 + H2O → Glycerophosphoglycerol + H + Hexadecenoate n C161 in the periplasm. Lysophospholipase L1 2 acylglycerophosphoglycerol n C161 periplasm (EC 3.1.1.5), encoded by tesA [b0494].
- 2 Phosphatidylglycerol dioctadecanoyl n C180 ⇌ cardiolipin tetraoctadecanoyl n C180 + Glycerol in the periplasm. cardiolipin synthase periplasmic n C180, encoded by clsA [b1249] or clsB [b0789].
- cardiolipin tetraoctadecanoyl n C180 + H2O → H + 1 2 dioctadecanoyl sn glycerol 3 phosphate + Phosphatidylglycerol dioctadecanoyl n C180 in the periplasm. cardiolipin hydrolase periplasm n C180, no gene assigned.
- H2O + 1 2 dioctadecanoyl sn glycerol 3 phosphate → 1 2 Diacyl sn glycerol dioctadecanoyl n C180 + Phosphate in the periplasm. Phosphatidate phosphatase periplasmic n C180 (EC 3.1.3.4), encoded by pgpB [b1278].
- H2O + 1 2 dioctadecanoyl sn glycerol 3 phosphate → 2 octadecanoyl sn glycerol 3 phosphate + octadecanoate n C180 in the periplasm. Phospholipase A1 phosphatidate n C180 periplasm (EC 3.1.1.32), encoded by pldA [b3821].
- H2O + 1 2 dioctadecanoyl sn glycerol 3 phosphate → 1 octadecanoyl sn glycerol 3 phosphate + H + octadecanoate n C180 in the periplasm. Phospholipase A2 phosphatidate n C180 periplasm (EC 3.1.1.4), encoded by pldA [b3821].
- 1 octadecanoyl sn glycerol 3 phosphate + H2O → Glycerol 3 phosphate + H + octadecanoate n C180 in the periplasm. Lysophospholipase L1 2 acylglycerophosphotidate n C180 periplasm (EC 3.1.1.5), encoded by tesA [b0494].
- H2O + Phosphatidylglycerol dioctadecanoyl n C180 → 2 Acyl sn glycero 3 phosphoglycerol n C180 + H + octadecanoate n C180 in the periplasm. Phospholipase A1 phosphatidylglycerol n C180 periplasm (EC 3.1.1.32), encoded by pldA [b3821].
- H2O + Phosphatidylglycerol dioctadecanoyl n C180 → 1 Acyl sn glycero 3 phosphoglycerol n C180 + H + octadecanoate n C180 in the periplasm. Phospholipase A2 phosphatidylglycerol n C180 periplasm (EC 3.1.1.4), encoded by pldA [b3821].
- 1 Acyl sn glycero 3 phosphoglycerol n C180 + H2O → Glycerophosphoglycerol + H + octadecanoate n C180 in the periplasm. Lysophospholipase L1 2 acylglycerophosphoglycerol n C180 periplasm (EC 3.1.1.5), encoded by tesA [b0494].
- 2 Phosphatidylglycerol dioctadec 11 enoyl n C181 ⇌ cardiolipin tetraoctadec 11 enoyl n C181 + Glycerol in the periplasm. cardiolipin synthase periplasmic n C181, encoded by clsA [b1249] or clsB [b0789].
- cardiolipin tetraoctadec 11 enoyl n C181 + H2O → H + 1 2 dioctadec 11 enoyl sn glycerol 3 phosphate + Phosphatidylglycerol dioctadec 11 enoyl n C181 in the periplasm. cardiolipin hydrolase periplasm n C181, no gene assigned.
- H2O + 1 2 dioctadec 11 enoyl sn glycerol 3 phosphate → 1 2 Diacyl sn glycerol dioctadec 11 enoyl n C181 + Phosphate in the periplasm. Phosphatidate phosphatase periplasmic n C181 (EC 3.1.3.4), encoded by pgpB [b1278].
- H2O + 1 2 dioctadec 11 enoyl sn glycerol 3 phosphate → 2 octadec 11 enoyl sn glycerol 3 phosphate + octadecenoate n C181 in the periplasm. Phospholipase A1 phosphatidate n C181 periplasm (EC 3.1.1.32), encoded by pldA [b3821].
- H2O + 1 2 dioctadec 11 enoyl sn glycerol 3 phosphate → 1 octadec 11 enoyl sn glycerol 3 phosphate + H + octadecenoate n C181 in the periplasm. Phospholipase A2 phosphatidate n C181 periplasm (EC 3.1.1.4), encoded by pldA [b3821].
- 1 octadec 11 enoyl sn glycerol 3 phosphate + H2O → Glycerol 3 phosphate + H + octadecenoate n C181 in the periplasm. Lysophospholipase L1 2 acylglycerophosphotidate n C181 periplasm (EC 3.1.1.5), encoded by tesA [b0494].
- H2O + Phosphatidylglycerol dioctadec 11 enoyl n C181 → 2 Acyl sn glycero 3 phosphoglycerol n C181 + H + octadecenoate n C181 in the periplasm. Phospholipase A1 phosphatidylglycerol n C181 periplasm (EC 3.1.1.32), encoded by pldA [b3821].
- H2O + Phosphatidylglycerol dioctadec 11 enoyl n C181 → 1 Acyl sn glycero 3 phosphoglycerol n C181 + H + octadecenoate n C181 in the periplasm. Phospholipase A2 phosphatidylglycerol n C181 periplasm (EC 3.1.1.4), encoded by pldA [b3821].
- 1 Acyl sn glycero 3 phosphoglycerol n C181 + H2O → Glycerophosphoglycerol + H + octadecenoate n C181 in the periplasm. Lysophospholipase L1 2 acylglycerophosphoglycerol n C181 periplasm (EC 3.1.1.5), encoded by tesA [b0494].
- H2O + Phosphatidylglycerophosphate ditetradecanoyl n C140 → Phosphatidylglycerol ditetradecanoyl n C140 + Phosphate in the periplasm. phosphatidylglycerol phosphate phosphatase periplasm n C140 (EC 3.1.3.27), encoded by pgpB [b1278] or pgpA [b0418].
- H2O + Phosphatidylglycerophosphate ditetradec 7 enoyl n C141 → Phosphatidylglycerol ditetradec 7 enoyl n C141 + Phosphate in the periplasm. phosphatidylglycerol phosphate phosphatase periplasm n C141 (EC 3.1.3.27), encoded by pgpA [b0418] or pgpB [b1278].
- H2O + Phosphatidylglycerophosphate dihexadecanoyl n C160 → Phosphatidylglycerol dihexadecanoyl n C160 + Phosphate in the periplasm. phosphatidylglycerol phosphate phosphatase periplasm n C160 (EC 3.1.3.27), encoded by pgpA [b0418] or pgpB [b1278].
- H2O + Phosphatidylglycerophosphate dihexadec 9 enoyl n C161 → Phosphatidylglycerol dihexadec 9 enoyl n C161 + Phosphate in the periplasm. phosphatidylglycerol phosphate phosphatase periplasm n C161 (EC 3.1.3.27), encoded by pgpB [b1278] or pgpA [b0418].
- H2O + Phosphatidylglycerophosphate dioctadecanoyl n C180 → Phosphatidylglycerol dioctadecanoyl n C180 + Phosphate in the periplasm. phosphatidylglycerol phosphate phosphatase periplasm n C180 (EC 3.1.3.27), encoded by pgpB [b1278] or pgpA [b0418].
- H2O + Phosphatidylglycerophosphate dioctadec 11 enoyl n C181 → Phosphatidylglycerol dioctadec 11 enoyl n C181 + Phosphate in the periplasm. phosphatidylglycerol phosphate phosphatase periplasm n C181 (EC 3.1.3.27), encoded by pgpA [b0418] or pgpB [b1278].
- H2O + phosphatidylethanolamine didodecanoyl n C120 → 2 Acyl sn glycero 3 phosphoethanolamine n C120 + Dodecanoate n C120 + H in the periplasm. Phospholipase A1 phosphatidylethanolamine n C120 periplasm (EC 3.1.1.32), encoded by pldA [b3821].
- H2O + phosphatidylethanolamine ditetradecanoyl n C140 → 2 Acyl sn glycero 3 phosphoethanolamine n C140 + H + tetradecanoate n C140 in the periplasm. Phospholipase A1 phosphatidylethanolamine n C140 periplasm (EC 3.1.1.32), encoded by pldA [b3821].
- H2O + phosphatidylethanolamine ditetradec 7 enoyl n C141 → 2 Acyl sn glycero 3 phosphoethanolamine n C141 + H + tetradecenoate n C141 in the periplasm. Phospholipase A1 phosphatidylethanolamine n C141 periplasm (EC 3.1.1.32), encoded by pldA [b3821].
- H2O + phosphatidylethanolamine dihexadecanoyl n C160 → 2 Acyl sn glycero 3 phosphoethanolamine n C160 + H + Hexadecanoate n C160 in the periplasm. Phospholipase A1 phosphatidylethanolamine n C160 periplasm (EC 3.1.1.32), encoded by pldA [b3821].
- H2O + phosphatidylethanolamine dihexadec 9enoyl n C161 → 2 Acyl sn glycero 3 phosphoethanolamine n C161 + H + Hexadecenoate n C161 in the periplasm. Phospholipase A1 phosphatidylethanolamine n C161 periplasm (EC 3.1.1.32), encoded by pldA [b3821].
- H2O + phosphatidylethanolamine dioctadecanoyl n C180 → 2 Acyl sn glycero 3 phosphoethanolamine n C180 + H + octadecanoate n C180 in the periplasm. Phospholipase A1 phosphatidylethanolamine n C180 periplasm (EC 3.1.1.32), encoded by pldA [b3821].
- H2O + phosphatidylethanolamine dioctadec 11 enoyl n C181 → 2 Acyl sn glycero 3 phosphoethanolamine n C181 + H + octadecenoate n C181 in the periplasm. Phospholipase A1 phosphatidylethanolamine n C181 periplasm (EC 3.1.1.32), encoded by pldA [b3821].
- H2O + phosphatidylethanolamine didodecanoyl n C120 → 1 Acyl sn glycero 3 phosphoethanolamine n C120 + Dodecanoate n C120 + H in the periplasm. Phospholipase A2 phosphatidylethanolamine n C120 periplasm (EC 3.1.1.4), encoded by pldA [b3821].
- 1 Acyl sn glycero 3 phosphoethanolamine n C120 + H2O → Dodecanoate n C120 + sn Glycero 3 phosphoethanolamine + H in the periplasm. Lysophospholipase L1 2 acylglycerophosphoethanolamine n C120 periplasm (EC 3.1.1.5), encoded by tesA [b0494].
- sn Glycero 3 phosphoethanolamine + H2O → Ethanolamine + Glycerol 3 phosphate + H in the periplasm. Glycerophosphodiester phosphodiesterase Glycerophosphoethanolamine (EC 3.1.4.46), encoded by glpQ [b2239].
- H2O + phosphatidylethanolamine ditetradecanoyl n C140 → 1 Acyl sn glycero 3 phosphoethanolamine n C140 + H + tetradecanoate n C140 in the periplasm. Phospholipase A2 phosphatidylethanolamine n C140 periplasm (EC 3.1.1.4), encoded by pldA [b3821].
- 1 Acyl sn glycero 3 phosphoethanolamine n C140 + H2O → sn Glycero 3 phosphoethanolamine + H + tetradecanoate n C140 in the periplasm. Lysophospholipase L1 2 acylglycerophosphoethanolamine n C140 periplasm (EC 3.1.1.5), encoded by tesA [b0494].
- H2O + phosphatidylethanolamine ditetradec 7 enoyl n C141 → 1 Acyl sn glycero 3 phosphoethanolamine n C141 + H + tetradecenoate n C141 in the periplasm. Phospholipase A2 phosphatidylethanolamine n C141 periplasm (EC 3.1.1.4), encoded by pldA [b3821].
- 1 Acyl sn glycero 3 phosphoethanolamine n C141 + H2O → sn Glycero 3 phosphoethanolamine + H + tetradecenoate n C141 in the periplasm. Lysophospholipase L1 2 acylglycerophosphoethanolamine n C141 periplasm (EC 3.1.1.5), encoded by tesA [b0494].
- H2O + phosphatidylethanolamine dihexadecanoyl n C160 → 1 Acyl sn glycero 3 phosphoethanolamine n C160 + H + Hexadecanoate n C160 in the periplasm. Phospholipase A2 phosphatidylethanolamine n C160 periplasm (EC 3.1.1.4), encoded by pldA [b3821].
- 1 Acyl sn glycero 3 phosphoethanolamine n C160 + H2O → sn Glycero 3 phosphoethanolamine + H + Hexadecanoate n C160 in the periplasm. Lysophospholipase L1 2 acylglycerophosphoethanolamine n C160 periplasm (EC 3.1.1.5), encoded by tesA [b0494].
- H2O + phosphatidylethanolamine dihexadec 9enoyl n C161 → 1 Acyl sn glycero 3 phosphoethanolamine n C161 + H + Hexadecenoate n C161 in the periplasm. Phospholipase A2 phosphatidylethanolamine n C161 periplasm (EC 3.1.1.4), encoded by pldA [b3821].
- 1 Acyl sn glycero 3 phosphoethanolamine n C161 + H2O → sn Glycero 3 phosphoethanolamine + H + Hexadecenoate n C161 in the periplasm. Lysophospholipase L1 2 acylglycerophosphoethanolamine n C161 periplasm (EC 3.1.1.5), encoded by tesA [b0494].
- H2O + phosphatidylethanolamine dioctadecanoyl n C180 → 1 Acyl sn glycero 3 phosphoethanolamine n C180 + H + octadecanoate n C180 in the periplasm. Phospholipase A2 phosphatidylethanolamine n C180 periplasm (EC 3.1.1.4), encoded by pldA [b3821].
- 1 Acyl sn glycero 3 phosphoethanolamine n C180 + H2O → sn Glycero 3 phosphoethanolamine + H + octadecanoate n C180 in the periplasm. Lysophospholipase L1 2 acylglycerophosphoethanolamine n C180 periplasm (EC 3.1.1.5), encoded by tesA [b0494].
- H2O + phosphatidylethanolamine dioctadec 11 enoyl n C181 → 1 Acyl sn glycero 3 phosphoethanolamine n C181 + H + octadecenoate n C181 in the periplasm. Phospholipase A2 phosphatidylethanolamine n C181 periplasm (EC 3.1.1.4), encoded by pldA [b3821].
- 1 Acyl sn glycero 3 phosphoethanolamine n C181 + H2O → sn Glycero 3 phosphoethanolamine + H + octadecenoate n C181 in the periplasm. Lysophospholipase L1 2 acylglycerophosphoethanolamine n C181 periplasm (EC 3.1.1.5), encoded by tesA [b0494].